Nicotine degradation: steps and enzymes across species

Class: Alkaloid degradation. Curated in 4 organisms.

Members:
- Pseudooxynicotine dehydrogenase (EC 1.4.2.3), 2 proteins: pseudooxynicotine + 2 Fe(III)-[cytochrome c] + H2O = 4-oxo-4-(pyridin-3-yl)butanal + methylamine + 2 Fe(II)-[cytochrome c] + 2 H(+)
- 2-oxoglutaramate amidase (EC 3.5.1.111), 1 protein: 2-oxoglutaramate + H2O = 2-oxoglutarate + NH4(+)
- 4-methylaminobutanoate oxidase (formaldehyde-forming) (EC 1.5.3.19), 1 protein: 4-(methylamino)butanoate + O2 + H2O = 4-aminobutanoate + formaldehyde + H2O2
- 2,6-dihydroxypyridine 3-monooxygenase (EC 1.14.13.10), 1 protein: 2,6-dihydroxypyridine + NADH + O2 + H(+) = 2,3,6-trihydroxypyridine + NAD(+) + H2O
- 6-hydroxypseudooxynicotine dehydrogenase complex subunit alpha (EC 1.5.99.14), 1 protein: 6-hydroxypseudooxynicotine + A + H2O = 2,6-dihydroxypseudooxynicotine + AH2
- 6-hydroxypseudooxynicotine dehydrogenase complex subunit beta (EC 1.5.99.14), 1 protein: 6-hydroxypseudooxynicotine + A + H2O = 2,6-dihydroxypseudooxynicotine + AH2
- 6-hydroxypseudooxynicotine dehydrogenase complex subunit gamma (EC 1.5.99.14), 1 protein: 6-hydroxypseudooxynicotine + A + H2O = 2,6-dihydroxypseudooxynicotine + AH2
- 4-methylaminobutanoate oxidase (methylamine-forming) (EC 1.5.3.21), 1 protein: 4-(methylamino)butanoate + O2 + H2O = succinate semialdehyde + methylamine + H2O2
- Nicotine blue oxidoreductase (EC 1.1.1.328), 1 protein: 3,3'-bipyridine-2,2',5,5',6,6'-hexol + NADP(+) = (E)-2,2',5,5'-tetrahydroxy-6H,6'H-(3,3'-bipyridinylidene)-6,6'-dione + NADPH + 3 H(+); 3,3'-bipyridine-2,2',5,5',6,6'-hexol + NAD(+) = (E)-2,2',5,5'-tetrahydroxy-6H,6'H-(3,3'-bipyridinylidene)-6,6'-dione + NADH + 3 H(+)
- Succinate-semialdehyde dehydrogenase (EC 1.2.1.16), 1 protein: succinate semialdehyde + NAD(+) + H2O = succinate + NADH + 2 H(+); succinate semialdehyde + NADP(+) + H2O = succinate + NADPH + 2 H(+)
- 6-hydroxy-3-succinoylpyridine 3-monooxygenase HspA (EC 1.14.13.163), 1 protein: 4-(6-hydroxypyridin-3-yl)-4-oxobutanoate + 2 NADH + O2 + 2 H(+) = 2,5-dihydroxypyridine + succinate semialdehyde + 2 NAD(+) + H2O
- 6-hydroxy-3-succinoylpyridine 3-monooxygenase HspB (EC 1.14.13.163), 1 protein: 4-(6-hydroxypyridin-3-yl)-4-oxobutanoate + 2 NADH + O2 + 2 H(+) = 2,5-dihydroxypyridine + succinate semialdehyde + 2 NAD(+) + H2O
- Nicotine dehydrogenase (EC 1.4.2.2), 1 protein: (S)-nicotine + 2 Fe(III)-[cytochrome c] = N-methylmyosmine + 2 Fe(II)-[cytochrome c] + 2 H(+)
- 3-succinoylsemialdehyde-pyridine dehydrogenase (EC 1.2.1.83), 1 protein: 4-oxo-4-(pyridin-3-yl)butanal + NADP(+) + H2O = 4-oxo-4-(pyridin-3-yl)butanoate + NADPH + 2 H(+)
Regulators:
- Transcriptional activator PmfR, 1 protein

Sub-pathway: 6-hydroxypseudooxynicotine from nicotine (R-isomer route)
Step 1 of 2:
- Nicotine 6-hydroxylase large subunit (EC 1.5.99.4), 1 protein: (R)-nicotine + A + H2O = (R)-6-hydroxynicotine + AH2; (S)-nicotine + A + H2O = (S)-6-hydroxynicotine + AH2
- Nicotine 6-hydroxylase medium subunit (EC 1.5.99.4), 1 protein: (R)-nicotine + A + H2O = (R)-6-hydroxynicotine + AH2; (S)-nicotine + A + H2O = (S)-6-hydroxynicotine + AH2
- Nicotine 6-hydroxylase small subunit (EC 1.5.99.4), 1 protein: (R)-nicotine + A + H2O = (R)-6-hydroxynicotine + AH2; (S)-nicotine + A + H2O = (S)-6-hydroxynicotine + AH2
Step 2 of 2:
- (R)-6-hydroxynicotine oxidase (EC 1.5.3.6), 1 protein: (R)-6-hydroxynicotine + O2 + H2O = 6-hydroxypseudooxynicotine + H2O2; (R)-6-hydroxynicotine + O2 = 6-hydroxy-N-methylmyosmine + H2O2

Sub-pathway: 6-hydroxypseudooxynicotine from nicotine (S-isomer route)
Step 1 of 2:
- Nicotine 6-hydroxylase large subunit (EC 1.5.99.4), 1 protein: (R)-nicotine + A + H2O = (R)-6-hydroxynicotine + AH2; (S)-nicotine + A + H2O = (S)-6-hydroxynicotine + AH2
- Nicotine 6-hydroxylase medium subunit (EC 1.5.99.4), 1 protein: (R)-nicotine + A + H2O = (R)-6-hydroxynicotine + AH2; (S)-nicotine + A + H2O = (S)-6-hydroxynicotine + AH2
- Nicotine 6-hydroxylase small subunit (EC 1.5.99.4), 1 protein: (R)-nicotine + A + H2O = (R)-6-hydroxynicotine + AH2; (S)-nicotine + A + H2O = (S)-6-hydroxynicotine + AH2
Step 2 of 2:
- (S)-6-hydroxynicotine oxidase (EC 1.5.3.5), 2 proteins: (S)-6-hydroxynicotine + O2 + H2O = 6-hydroxypseudooxynicotine + H2O2; (S)-6-hydroxynicotine + O2 = 6-hydroxy-N-methylmyosmine + H2O2

Sub-pathway: 2,6-dihydroxypyridine and 4-(methylamino)butanoate from 6-hydroxypseudooxynicotine
Step 2 of 2:
- 2,6-dihydropseudooxynicotine hydrolase (EC 3.7.1.19), 1 protein: 2,6-dihydroxypseudooxynicotine + H2O = 2,6-dihydroxypyridine + 4-(methylamino)butanoate + H(+)
